Organism: Homo sapiens
Location: Cytoplasmic vesicle; Golgi apparatus; Endosome; trans-Golgi network; clathrin-coated vesicle
General function: Involved in androgen receptor binding
Specific function: May play a role in autophagy. May regulate the trafficking of proteins involved in the mannose-6-phosphate receptor (MPR) recycling pathway
Domains: WD40 (PF00400)

Associated metabolites
Mannose 6-phosphate

References
PMID 14702039, PMID 15489334, PMID 16625196, PMID 15602573, PMID 15020712

Protein: WD repeat domain phosphoinositide-interacting protein 1 (gene WIPI1, UniProt Q5MNZ9, HMDBP10755, locus 17q24.2); also called Atg18 protein homolog, WD40 repeat protein interacting with phosphoinositides of 49 kDa, WIPI 49 kDa, WIPI-1